Regulon: arsR regulon
Species: Escherichia coli K-12 MG1655
Database: CoryneRegNet 7
Regulator gene: b3501, DNA-binding transcriptional repressor ArsR

Repressed targets (3):
Operon starting at b3501
  - arsR (b3501), DNA-binding transcriptional repressor ArsR: site TAAGTCATATATGTTTTTGACTTA, experimental (RegulonDB)
  - arsB (b3502), arsenite/antimonite:H(+) antiporter: experimental (RegulonDB)
  - arsC (b3503), arsenate reductase: experimental (RegulonDB)
